Possible Homo sapiens genes, matched automatically to the figure's text: IL10, APC, CD86, CD80, CD28
Possible Mus musculus genes, matched automatically to the figure's text: Il10, Apc, Cd86, Cd80, Cd28

Caption: Mechanism of regulatory T cell (Treg) suppression. Contact‐independent: (a) anti‐inflammatory cytokine production. The secretion of anti‐inflammatory cytokines such as interleukin (IL)‐10, IL‐35 and transforming growth factor (TGF)‐ β has been linked with inhibition of T cell activation in vivo. (b) Exosomes: transfer of miRNA through extracellular vesicles of endosomal membranes can silence specific genes in T cells preventing cytokine production/proliferation. Contact‐dependent: modulation of antigen‐presenting cell (APC) maturation and function. The interaction of cytotoxic T lymphocyte antigen (CTLA)‐4 on Tregs with its ligand CD80/86 on APCs, delivers a negative signal for T cell activation. CTLA‐4's mechanism of action is varied, including: the capture of its APC expressed ligands and subsequent trans‐endocytosis and also the up‐regulation of indoleamine 2, 3‐dioxygenase (IDO) and the generation of kynurenines. Induction of apoptosis. Tregs have the capacity to induce apoptosis directly via granzyme A/B and perforin, inducible cyclic adenosine monophosphate (cAMP) early repressor (TRAIL), the Fas/Fas‐ligand pathway, the galectin‐9/T cell immunoglobulin and mucin domain‐3 (TIM‐3) pathway. Disruption of metabolic pathways. The ectoenzyme CD39, expressed on Tregs, result in the metabolism of adenosine triphosphate (ATP) to adenosine monophosphate (AMP), in turn producing the immunoregulatory purine, adenosine. Tregs have also been found to express high levels of intracellular cAMP. This is transferred to T effector cells through gap junctions, which leads to the up‐regulation of inducible cAMP early repressor (ICER) and in turn the inhibition nuclear factor of activated T cells (NFAT) and IL‐2 transcription leading to apoptosis by IL‐2 deprivation. High expression of IL‐2 receptor alpha chain, CD25, depletes surrounding IL‐2. DC = dendritic cells.
Paper: Regulatory T cells: tolerance induction in solid organ transplantation. T. Vaikunthanathan, et al. Clin Exp Immunol. 2017 Aug;189(2):197-210. PMC5508315, F1
Pathway figure: Mechanism of regulatory T cell (Treg) suppression
